Pathway: AMP biosynthesis via de novo pathway
Organism: Bifidobacterium longum subsp. infantis (strain ATCC 15697 / DSM 20088 / JCM 1222 / NCTC 11817 / S12)

Class: Purine metabolism

Sub-pathway: AMP from IMP
Step 1 of 2: Adenylosuccinate synthetase, gene purA (Blon_0123), UniProt B7GT29, EC 6.3.4.4
  IMP + L-aspartate + GTP = N(6)-(1,2-dicarboxyethyl)-AMP + GDP + phosphate + 2 H(+) [RHEA:15753]
  Cofactors: Mg(2+)
  Location: Cytoplasm
  Function: Plays an important role in the de novo pathway of purine nucleotide biosynthesis. Catalyzes the first committed step in the biosynthesis of AMP from IMP.
  Evidence for the pathway: by sequence model
